MNXR192487: reaction in the MetaNetX namespace

Reaction: (2E)-3-(4-hydroxyphenyl)-2-isocyanoprop-2-enoate (MNXM1108582) + O2 (MNXM735438) = (2E)-3-(3,4-dioxocyclohexa-1,5-dien-1-yl)-2-isocyanoprop-2-enoate (MNXM1112436) + H2O (WATER)
Mass and charge balanced.
Compounds:
- (2E)-3-(4-hydroxyphenyl)-2-isocyanoprop-2-enoate (MNXM1108582; seedM:cpd35747), C10H7NO3, charge 0, SMILES C#[N+]/C(=C/C1=CC=C(O)C=C1)C(=O)[O-]
- O2 (MNXM735438; chebi:15379), O2, charge 0, SMILES O=O
- (2E)-3-(3,4-dioxocyclohexa-1,5-dien-1-yl)-2-isocyanoprop-2-enoate (MNXM1112436; seedM:cpd34042), C10H5NO4, charge 0, SMILES C#[N+]/C(=C/C1=CC(=O)C(=O)C=C1)C(=O)[O-]
- H2O (WATER; mnx:WATER), H2O, charge 0, SMILES [H]O[H]

The same reaction in each source database:
- ModelSEED rxn40500: O2 + (2E)-3-(4-hydroxyphenyl)-2-isocyanoprop-2-enoate = H2O + (2E)-3-(3,4-dioxocyclohexa-1,5-dien-1-yl)-2-isocyanoprop-2-enoate
